Ortholog: arginine/ornithine transport system permease protein
KEGG ortholog K10023
Symbol: aotM

Pathways:
  ABC transporters (map02010)

Functional classification:
  KEGG Orthology (KO) > Brite Hierarchies > Protein families: signaling and cellular processes > Transporters
  Transporters > ABC transporters, prokaryotic type > Phosphate and amino acid transporters > Arginine/ornithine transporter

Genes in model organisms:
  Pseudomonas aeruginosa PAO1: aotM

Cross-references:
  COG: COG4160
  TC: 3.A.1.3.11

References:
  Nishijyo T et al. Molecular characterization and regulation of an operon encoding a system for transport of arginine and ornithine and the ArgR regulatory protein in Pseudomonas aeruginosa. J Bacteriol 180:5559-66 (1998) PMID:9791103
  Walshaw DL et al. Distribution of a sub-class of bacterial ABC polar amino acid transporter and identification of an N-terminal region involved in solute specificity. FEBS Lett 414:397-401 (1997) PMID:9315727
